Pathway figure: Certain transcription factors, Nrf2 and Bach1, appear to play an important role in regulating HO-1 expression in cardiovascular conditions
Paper: Haeme oxygenase signalling pathway: implications for cardiovascular disease. Laura E. Fredenburgh, et al. Eur Heart J. 2015 Jun 21;36(24):1512-1518. PMC4475572, F3
Automatic matches of the figure's words to Homo sapiens gene names (unchecked): GABPA, NFE2L2, MAF, MAFA, MAFB, MAFF, MAFG, MAFK, HMOX1, BACH1, BRIP1, CYCSP39

Caption: Certain transcription factors, Nrf2 and Bach1, appear to play an important role in regulating HO-1 expression in cardiovascular conditions. Specifically, Nrf2 and Bach1 form heterodimers with Maf proteins and bind to consensus antioxidant response element (ARE) sequences in the HO-1 promoter. Nrf2 transactivates the HO-1 promoter and may provide protection against diabetes and cardiovascular disease. Bach-1 competes with Nrf2/Maf dimers and represses HO-1 transcription. Accordingly, deficiency of Bach1 has been shown to be protective in animal models of atherosclerosis, myocardial ischaemia-reperfusion injury, and vascular injury.
